Candidate Homo sapiens genes, from OCR of the figure and alias matching: CCL15, NTS, MASP2, CCL20, MST1, RGS2, S100A11, AR, SPHK1, TNC, HSD11B1, F13B, TNFRSF11B, ITGA2, CXCL1, THBS1, SERPINE1, MMP1, KNG1

Caption: The NTS/IL-8 pathway, a predominant inflammation-related pathway in colorectal carcinogenesis was distinguished. A). Up-regulated NTS expression closely correlated with increase of multiple inflammatory molecules. B). Direct interaction between NTS and chemotaxin IL-8 was confirmed.
Paper: Dysfunctional Activation of Neurotensin/IL-8 Pathway in Hepatocellular Carcinoma Is Associated with Increased Inflammatory Response in Microenvironment, More Epithelial Mesenchymal Transition in Cancer and Worse Prognosis in Patients. Jinpu Yu, et al. PLoS One. 2013;8(2):e56069. PMC3572009, F5
Pathway figure: Dysfunctional Activation of Neurotensin/IL-8 Pathway in Hepatocellular Carcinoma Is Associated with Increased Inflammatory Response in Microenvironment, More Epithelial Mesenchymal Transition in Cancer and Worse Prognosis in Patients
